Organism: Homo sapiens
Source: UniProt_location, locational category of intercellular communication

Members (12075):
- ENTPD4, ENTPD5, ENTPD6, ENTPD7, ENTR1, ENTREP1, ENY2, EOGT, EOMES, EP300, EP400, EPAS1, EPB41, EPB41L1, EPB41L2, EPB41L3, EPB41L4A, EPB41L4B, EPB41L5, EPB42, EPC1, EPC2, EPDR1, EPG5, EPHA4, EPHA8, EPHB1, EPHX1, EPHX2, EPHX3, EPM2A, EPM2AIP1, EPN1, EPN2, EPN3, EPOP, EPPK1, EPRS1, EPS15, EPS15L1, EPS8, EPS8L1, EPS8L2, EPS8L3, EPX, EQTN, ERAL1, ERAP1, ERAP2, ERBIN
- ERC1, ERC2, ERCC1, ERCC2, ERCC3, ERCC4, ERCC5, ERCC6, ERCC6L, ERCC6L2, ERCC8, ERF, ERFL, ERG, ERG28, ERGIC1, ERGIC2, ERGIC3, ERH, ERI1, ERICH3, ERICH6, ERLEC1, ERLIN1, ERLIN2, ERLN, ERMAP, ERMARD, ERMN, ERMP1, ERN1, ERN2, ERO1A, ERO1B, ERP27, ERP29, ERP44, ERRFI1, ERVK-10, ERVK-16, ERVK-19, ERVK-21, ERVK-24, ERVK-25, ERVK-5, ERVK-6, ERVK-7, ERVK-8, ERVK-9, ESCO1
- ESCO2, ESD, ESF1, ESPL1, ESPN, ESR1, ESR2, ESRG, ESRP1, ESRP2, ESRRA, ESRRB, ESRRG, ESS2, ESX1, ESYT1, ESYT2, ESYT3, ETAA1, ETF1, ETFA, ETFB, ETFBKMT, ETFDH, ETFRF1, ETHE1, ETNK1, ETNPPL, ETS1, ETS2, ETV1, ETV2, ETV3, ETV3L, ETV4, ETV5, ETV6, ETV7, EVA1A, EVC, EVC2, EVI5, EVL, EVPL, EVX1, EVX2, EWSR1, EXD1, EXD2, EXO1
- EXO5, EXOC1, EXOC3, EXOC3L1, EXOC4, EXOC5, EXOC6, EXOC7, EXOC8, EXOG, EXOSC1, EXOSC10, EXOSC2, EXOSC3, EXOSC4, EXOSC5, EXOSC6, EXOSC7, EXOSC8, EXOSC9, EXT1, EXT2, EXTL1, EXTL2, EXTL3, EYA1, EYA2, EYA3, EYA4, EYS, EZH1, EZH2, EZHIP, EZR, F13A1, F8A3, FA2H, FAAH, FAAP100, FAAP20, FAAP24, FABP1, FABP2, FABP3, FABP4, FABP5, FABP6, FABP7, FABP9, FADD
- FADS1, FADS2, FADS2B, FADS3, FAF1, FAF2, FAHD1, FAHD2A, FAHD2B, FAIM, FAM107A, FAM110A, FAM110B, FAM110C, FAM111A, FAM114A1, FAM118B, FAM120A, FAM120B, FAM124B, FAM161A, FAM162A, FAM168B, FAM169A, FAM170A, FAM170B, FAM171B, FAM174B, FAM184A, FAM193B, FAM209A, FAM209B, FAM20A, FAM20B, FAM20C, FAM210A, FAM210B, FAM220A, FAM234B, FAM32A, FAM3C, FAM47E, FAM50A, FAM53A, FAM53B, FAM72A, FAM76B, FAM81A, FAM83A, FAM83B
- FAM83C, FAM83D, FAM83E, FAM83G, FAM83H, FAM89B, FAM91A1, FAM98B, FAM9A, FAM9B, FAM9C, FAN1, FANCA, FANCB, FANCC, FANCD2, FANCE, FANCF, FANCG, FANCI, FANCL, FANCM, FANK1, FAR1, FAR2, FARP1, FARS2, FARSA, FARSB, FASLG, FASN, FASTK, FASTKD1, FASTKD2, FASTKD3, FASTKD5, FAT2, FATE1, FAU, FAXDC2, FBF1, FBH1, FBL, FBLIM1, FBLL1, FBP2, FBXL13, FBXL14, FBXL15, FBXL17
- FBXL19, FBXL20, FBXL21P, FBXL22, FBXL3, FBXL4, FBXL5, FBXL7, FBXO10, FBXO11, FBXO2, FBXO22, FBXO25, FBXO28, FBXO3, FBXO31, FBXO32, FBXO38, FBXO4, FBXO40, FBXO45, FBXO5, FBXO6, FBXO7, FBXO9, FBXW11, FBXW5, FBXW7, FBXW8, FCF1, FCGR2C, FCGRT, FCHSD1, FCHSD2, FCMR, FCRLA, FCRLB, FDFT1, FDPS, FDX1, FDX2, FDXR, FECH, FEM1A, FEM1B, FEN1, FER, FERD3L, FERMT1, FERMT2
- FERRY3, FES, FEV, FEZ1, FEZF1, FEZF2, FFAR4, FGD1, FGD2, FGD3, FGD4, FGD5, FGD6, FGF1, FGF12, FGF13, FGF14, FGF2, FGFR1, FGFR1OP2, FGFR2, FGFR3, FGFR4, FGR, FH, FHDC1, FHIT, FHL1, FHL2, FHL3, FHL5, FHOD1, FHOD3, FIBIN, FIBP, FICD, FIG4, FIGLA, FIGN, FIGNL1, FIGNL2, FILIP1, FILIP1L, FIP1L1, FIRRM, FIS1, FITM1, FITM2, FIZ1, FKBP10
- FKBP14, FKBP15, FKBP1A, FKBP1B, FKBP2, FKBP3, FKBP4, FKBP5, FKBP6, FKBP7, FKBP8, FKBP9, FKRP, FKTN, FLACC1, FLAD1, FLCN, FLG, FLG2, FLI1, FLII, FLNA, FLNB, FLNC, FLOT1, FLOT2, FLRT1, FLRT2, FLRT3, FLT1, FLT3, FLT4, FLVCR1, FLVCR2, FLYWCH1, FMC1, FMN1, FMN2, FMNL1, FMNL2, FMNL3, FMO1, FMO2, FMO3, FMO4, FMO5, FMO6P, FMR1, FNBP1, FNBP1L
- FNDC3A, FNDC5, FNIP1, FNIP2, FOCAD, FOLH1B, FOLR1, FOS, FOSB, FOSL1, FOSL2, FOXA1, FOXA2, FOXA3, FOXB1, FOXB2, FOXC1, FOXC2, FOXD1, FOXD2, FOXD3, FOXD4, FOXD4L1, FOXD4L3, FOXD4L4, FOXD4L5, FOXD4L6, FOXE1, FOXE3, FOXF1, FOXF2, FOXG1, FOXH1, FOXI1, FOXI2, FOXI3, FOXJ1, FOXJ2, FOXJ3, FOXK1, FOXK2, FOXL1, FOXL2, FOXL3, FOXM1, FOXN1, FOXN2, FOXN3, FOXN4, FOXO1
- FOXO3, FOXO3B, FOXO4, FOXO6, FOXP1, FOXP2, FOXP3, FOXP4, FOXQ1, FOXR1, FOXR2, FOXRED1, FOXRED2, FOXS1, FPGS, FPGT, FRA10AC1, FRAT1, FREY1, FRG1, FRG2, FRG2B, FRG2C, FRK, FRMD4A, FRMD4B, FRMD6, FRMD8, FRMPD1, FRMPD2, FRS2, FRY, FSAF1, FSBP, FSCN1, FSCN2, FSCN3, FSD1, FSD2, FST, FSTL3, FTCD, FTH1, FTL, FTMT, FTO, FTSJ1, FTSJ3, FUBP1, FUBP3
- FUCA1, FUNDC1, FUNDC2, FURIN, FUS, FUT1, FUT10, FUT11, FUT2, FUT3, FUT4, FUT5, FUT6, FUT7, FUT8, FUT9, FUZ, FXN, FXR1, FXR2, FYB1, FYCO1, FYN, FYTTD1, FZD5, FZD6, FZD7, FZD8, FZR1, G0S2, G2E3, G3BP1, G3BP2, G6PC1, G6PC2, G6PC3, G6PD, GAA, GAB2, GABARAP, GABARAPL1, GABARAPL2, GABARAPL3, GABPA, GABPB1, GABPB2, GABRA1, GABRA2, GABRB2, GABRB3
- GABRG2, GAD2, GADD45A, GADD45GIP1, GAK, GAL3ST1, GAL3ST2, GAL3ST3, GAL3ST4, GALC, GALM, GALNS, GALNT1, GALNT10, GALNT11, GALNT12, GALNT13, GALNT14, GALNT15, GALNT16, GALNT17, GALNT18, GALNT2, GALNT3, GALNT4, GALNT5, GALNT6, GALNT7, GALNT8, GALNT9, GALNTL5, GALNTL6, GAN, GANAB, GAP43, GAPDH, GAPDHS, GAPVD1, GAR1, GARIN1A, GARIN1B, GARIN3, GARIN4, GARIN5A, GARRE1, GARS1, GAS2, GAS2L1, GAS2L2, GAS2L3
- GAS7, GAS8, GASK1A, GASK1B, GATA1, GATA2, GATA3, GATA4, GATA5, GATA6, GATAD1, GATAD2A, GATAD2B, GATB, GATC, GATD1, GATD3, GATM, GBA1, GBA2, GBA3, GBF1, GBGT1, GBP1, GBP2, GBP3, GBP4, GBP5, GBP6, GBP7, GBX1, GBX2, GCA, GCAT, GCC1, GCC2, GCDH, GCFC2, GCH1, GCHFR, GCK, GCKR, GCM1, GCM2, GCN1, GCNA, GCNT1, GCNT2, GCNT3, GCNT4
- GCNT7, GCSAM, GCSH, GDAP1, GDE1, GDF3, GDF5-AS1, GDI1, GDI2, GDPD1, GDPD2, GDPD3, GDPD5, GDPGP1, GEMIN2, GEMIN4, GEMIN5, GEMIN6, GEMIN7, GEMIN8, GEN1, GET1, GET3, GET4, GFAP, GFER, GFI1, GFI1B, GFM1, GFM2, GFRA1, GFY, GGA1, GGA2, GGA3, GGCX, GGH, GGNBP1, GGNBP2, GGPS1, GGT2P, GGTA1, GHDC, GHITM, GID8, GIMAP1, GIMAP4, GIMAP5, GIMAP6, GIMAP7
- GIMAP8, GINS1, GINS2, GINS3, GINS4, GIPC1, GIPC2, GIT1, GJA1, GK, GK2, GK3, GK5, GKAP1, GKN1, GLA, GLB1, GLCE, GLDC, GLE1, GLG1, GLI1, GLI2, GLI3, GLI4, GLIPR1L1, GLIPR2, GLIS1, GLIS2, GLIS3, GLMP, GLOD4, GLRA1, GLRA3, GLRB, GLRX, GLRX2, GLRX3, GLRX5, GLS, GLS2, GLTP, GLUD1, GLUD2, GLUL, GLYAT, GLYATL2, GLYCTK, GLYR1, GM2A
- GMCL1, GMCL2, GMEB1, GMEB2, GMNC, GMNN, GMPPA, GMPPB, GMPS, GNA11, GNA12, GNA13, GNAI1, GNAI2, GNAI3, GNAQ, GNAS, GNAT3, GNB1L, GNB2, GNE, GNL2, GNL3, GNL3L, GNMT, GNPAT, GNPDA1, GNPDA2, GNPNAT1, GNPTAB, GNPTG, GNS, GOLGA1, GOLGA2, GOLGA3, GOLGA4, GOLGA5, GOLGA7, GOLGA7B, GOLGA8A, GOLGA8B, GOLGA8IP, GOLGB1, GOLIM4, GOLM1, GOLPH3, GOLPH3L, GOLT1A, GOLT1B, GON4L
- GON7, GOPC, GORAB, GORASP1, GORASP2, GOSR1, GOSR2, GOT1, GOT1L1, GOT2, GP2, GPAA1, GPAM, GPAT2, GPAT3, GPAT4, GPATCH11, GPATCH2, GPATCH3, GPBP1, GPBP1L1, GPC1, GPCPD1, GPD1, GPD1L, GPD2, GPER1, GPHN, GPI, GPKOW, GPN1, GPNMB, GPR107, GPR108, GPR135, GPR137, GPR137B, GPR137C, GPR143, GPR155, GPR158, GPR18, GPR37, GPR50, GPR61, GPR62, GPR65, GPR85, GPR88, GPR89A
- GPR89B, GPRASP1, GPRASP3, GPRC5A, GPRC5B, GPRC5C, GPS1, GPS2, GPSM1, GPSM2, GPSM3, GPT, GPX1, GPX2, GPX4, GRAMD1A, GRAMD1B, GRAMD1C, GRAMD2A, GRAMD4, GRAP2, GRB10, GRB14, GRB2, GRB7, GRHL1, GRHL2, GRHL3, GRIA1, GRIN2A, GRIN2B, GRIP1, GRIP2, GRIPAP1, GRK2, GRK4, GRK5, GRM6, GRN, GRP, GRPEL1, GRPEL2, GRSF1, GRWD1, GSAP, GSC, GSC2, GSDMA, GSDMB, GSDMC
- GSDMD, GSDME, GSG1, GSK3B, GSKIP, GSN, GSPT2, GSR, GSTA1, GSTA2, GSTA3, GSTA4, GSTA5, GSTCD, GSTK1, GSTM1, GSTM2, GSTM3, GSTM4, GSTM5, GSTO1, GSTP1, GSTT1, GSTT2, GSTT2B, GSTT4, GSTZ1, GSX1, GSX2, GTDC1, GTF2A1, GTF2A1L, GTF2A2, GTF2B, GTF2E1, GTF2E2, GTF2F1, GTF2F2, GTF2H1, GTF2H2, GTF2H2C, GTF2H3, GTF2H4, GTF2H5, GTF2I, GTF2IRD1, GTF2IRD2, GTF2IRD2B, GTF3A, GTF3C1
- GTF3C2, GTF3C3, GTF3C4, GTF3C5, GTF3C6, GTPBP1, GTPBP10, GTPBP3, GTPBP4, GTSE1, GTSF1, GUCY1A1, GUCY1A2, GUCY1B1, GUCY1B2, GUCY2C, GUCY2D, GUF1, GUK1, GULP1, GUSB, GVINP1, GYG1, GYG2, GZF1, GZMA, GZMK, GZMM, H1-0, H1-1, H1-10, H1-2, H1-3, H1-4, H1-5, H1-6, H1-7, H1-8, H1-9P, H2AB1, H2AB3, H2AC1, H2AC12, H2AC14, H2AC15, H2AC18, H2AC20, H2AC21, H2AC25, H2AC4
- H2AC6, H2AC7, H2AJ, H2AL3, H2AX, H2AZ1, H2AZ2, H2BC1, H2BC11, H2BC12, H2BC12L, H2BC13, H2BC14, H2BC15, H2BC17, H2BC18, H2BC19P, H2BC20P, H2BC21, H2BC26, H2BC3, H2BC5, H2BC7, H2BC9, H2BK1, H2BN1, H2BW1, H2BW2, H3-3A, H3-4, H3-5, H3-7, H3C11, H3C15, H3Y1, H3Y2, H4C4, H4C7, H6PD, HAAO, HABP4, HACD1, HACD2, HACD3, HACD4, HACE1, HACL1, HADH, HADHA, HADHB
- HAGH, HAND1, HAND2, HAO1, HAO2, HAP1, HAPSTR1, HAPSTR2, HARBI1, HARS1, HARS2, HAS2, HAS3, HASPIN, HAT1, HAUS1, HAUS2, HAUS3, HAUS4, HAUS5, HAUS6, HAUS7, HAUS8, HAX1, HBP1, HBS1L, HCCS, HCFC1, HCFC1R1, HCFC2, HCK, HCLS1, HCRT, HDAC1, HDAC10, HDAC11, HDAC2, HDAC3, HDAC4, HDAC5, HDAC6, HDAC7, HDAC8, HDAC9, HDGF, HDGFL2, HDGFL3, HDLBP, HDX, HEATR1
- HEATR5B, HEBP1, HEBP2, HECTD3, HECW1, HECW2, HELB, HELLS, HELQ, HELT, HELZ, HELZ2, HEMGN, HEMK1, HEMK2, HENMT1, HEPACAM, HEPACAM2, HEPN1, HERC1, HERC2, HERC3, HERC4, HERC5, HERC6, HERPUD1, HERV-K104, HERVK, HES1, HES2, HES3, HES4, HES5, HES6, HES7, HESX1, HEXA, HEXB, HEXD, HEXIM1, HEXIM2, HEY1, HEY2, HEYL, HGS, HGSNAT, HHAT, HHATL, HHEX, HIBADH
- HIBCH, HIC1, HIC2, HID1, HIF1A, HIF1AN, HIF3A, HIGD1A, HIGD2A, HIKESHI, HINFP, HINT1, HINT2, HINT3, HIP1, HIP1R, HIPK1, HIPK2, HIPK3, HIPK4, HIRA, HIRIP3, HIVEP1, HIVEP2, HIVEP3, HJURP, HK1, HK2, HKDC1, HLA-A, HLA-B, HLA-C, HLA-DMA, HLA-DMB, HLA-DOA, HLA-DOB, HLA-DPA1, HLA-DPB1, HLA-DQA1, HLA-DQA2, HLA-DQB1, HLA-DQB2, HLA-DRA, HLA-DRB1, HLA-DRB3, HLA-DRB4, HLA-DRB5, HLA-E, HLA-F, HLA-G
- HLCS, HLF, HLTF, HLX, HM13, HMBOX1, HMBS, HMCES, HMCN1, HMG20A, HMG20B, HMGA1, HMGA2, HMGB1, HMGB1P1, HMGB2, HMGB3, HMGB4, HMGCL, HMGCLL1, HMGCR, HMGCS1, HMGCS2, HMGN1, HMGN2, HMGN3, HMGN4, HMGN5, HMGXB3, HMGXB4, HMMR, HMOX1, HMOX2, HMX1, HMX2, HMX3, HNF1A, HNF1B, HNF4A, HNF4G, HNMT, HNRNPA0, HNRNPA1, HNRNPA1L2, HNRNPA2B1, HNRNPA3, HNRNPAB, HNRNPC, HNRNPCL1, HNRNPCL2
- HNRNPCL3, HNRNPCL4, HNRNPD, HNRNPDL, HNRNPF, HNRNPH1, HNRNPH2, HNRNPH3, HNRNPK, HNRNPL, HNRNPM, HNRNPR, HNRNPU, HNRNPUL1, HNRNPUL2, HOATZ, HOGA1, HOMER1, HOMER2, HOMER3, HOMEZ, HOOK1, HOOK2, HOOK3, HOPX, HORMAD1, HORMAD2, HOXA1, HOXA10, HOXA11, HOXA13, HOXA2, HOXA3, HOXA4, HOXA5, HOXA6, HOXA7, HOXA9, HOXB1, HOXB13, HOXB2, HOXB3, HOXB4, HOXB5, HOXB6, HOXB7, HOXB8, HOXB9, HOXC10, HOXC11
- HOXC12, HOXC13, HOXC4, HOXC5, HOXC6, HOXC8, HOXC9, HOXD1, HOXD10, HOXD11, HOXD12, HOXD13, HOXD3, HOXD4, HOXD8, HOXD9, HP1BP3, HPCA, HPD, HPDL, HPF1, HPGD, HPGDS, HPRT1, HPS3, HPS5, HPS6, HPSE, HR, HRAS, HRC, HRK, HRNR, HROB, HS2ST1, HS3ST1, HS3ST2, HS3ST3A1, HS3ST3B1, HS3ST4, HS3ST5, HS3ST6, HSBP1, HSD11B1, HSD11B2, HSD17B1, HSD17B10, HSD17B11, HSD17B12, HSD17B13
- HSD17B14, HSD17B2, HSD17B3, HSD17B4, HSD17B6, HSD17B7, HSD17B8, HSD3B1, HSD3B2, HSD3B7, HSDL1, HSDL2, HSF1, HSF2, HSF2BP, HSF4, HSF5, HSFX2, HSFX3, HSFX4, HSFY2, HSH2D, HSP90AA1, HSP90AA2P, HSP90AA4P, HSP90AA5P, HSP90AB1, HSP90AB2P, HSP90AB3P, HSP90AB4P, HSP90B1, HSPA12A, HSPA13, HSPA14, HSPA1A, HSPA1B, HSPA2, HSPA4, HSPA4L, HSPA5, HSPA8, HSPA9, HSPB1, HSPB2, HSPB3, HSPB6, HSPB7, HSPB8, HSPB9, HSPBAP1
- HSPD1, HSPE1, HSPH1, HTATIP2, HTATSF1, HTD2, HTN1, HTR2A, HTR4, HTRA1, HTRA2, HTT, HUS1, HUWE1, HVCN1, HYAL1, HYAL3, HYCC1, HYCC2, HYDIN, HYKK, HYLS1, HYOU1, HYPK, IARS1, IARS2, IBA57, IBTK, ICA1, ICE1, ICE2, ICMT, ID1, ID2, ID3, ID4, IDE, IDH1, IDH2, IDH3A, IDH3B, IDH3G, IDI1, IDI2, IDO1, IDS, IDUA, IER2, IER3IP1, IER5
- IFFO1, IFI16, IFI27, IFI27L2, IFI30, IFI35, IFI44, IFI44L, IFI6, IFIH1, IFIT1, IFIT2, IFIT3, IFITM1, IFITM2, IFITM3, IFNAR1, IFNGR2, IFNL4, IFT122, IFT140, IFT20, IFT27, IFT43, IFT46, IFT57, IFT74, IFT80, IFT81, IFT88, IGBP1, IGF2BP1, IGF2BP2, IGF2BP3, IGF2R, IGFBP3, IGFBP5, IGFN1, IGHMBP2, IGLL1, IHO1, IK, IKBIP, IKBKB, IKBKE, IKBKG, IKZF1, IKZF2, IKZF3, IKZF4
- IKZF5, IL10RA, IL15, IL15RA, IL16, IL17RD, IL17RE, IL18, IL1A, IL1B, IL1F10, IL1RAPL1, IL1RN, IL33, IL36A, IL36B, IL36G, IL36RN, IL37, IL4I1, ILDR1, ILDR2, ILF2, ILF3, ILK, ILKAP, ILRUN, ILVBL, IMMP1L, IMMP2L, IMMT, IMP3, IMP4, IMPA1, IMPA2, IMPACT, IMPDH1, IMPDH2, IMUP, INAVA, INCA1, INCENP, INF2, ING1, ING2, ING3, ING4, ING5, INIP, INKA1
- INKA2, INMT, INO80, INO80B, INO80C, INO80D, INO80E, INPP4A, INPP5B, INPP5D, INPP5E, INPP5F, INPP5J, INPP5K, INPPL1, INSC, INSIG1, INSIG2, INSM1, INSM2, INSR, INTS1, INTS10, INTS11, INTS12, INTS13, INTS14, INTS15, INTS2, INTS3, INTS4, INTS5, INTS6, INTS7, INTS8, INTS9, INTU, INVS, IP6K1, IP6K2, IP6K3, IPCEF1, IPMK, IPO11, IPO13, IPO4, IPO5, IPO7, IPO8, IPO9
- IPP, IPPK, IQCA1, IQCB1, IQCD, IQCF1, IQCG, IQCJ-SCHIP1, IQGAP1, IQSEC1, IQSEC2, IQSEC3, IQUB, IRAG1, IRAG2, IRAK1, IRAK1BP1, IRAK3, IRAK4, IREB2, IRF1, IRF2, IRF2BP1, IRF2BP2, IRF2BPL, IRF3, IRF4, IRF5, IRF6, IRF7, IRF8, IRF9, IRGM, IRGQ, IRS1, IRS2, IRX1, IRX2, IRX3, IRX4, IRX5, IRX6, ISCA1, ISCA2, ISCU, ISG15, ISG20, ISG20L2, ISL1, ISL2
- ISOC2, IST1, ISX, ISY1, ISYNA1, ITCH, ITFG2, ITGB1, ITGB1BP1, ITGB3BP, ITK, ITM2B, ITM2C, ITPA, ITPKA, ITPKB, ITPKC, ITPR1, ITPR2, ITPR3, ITPRID2, ITPRIP, ITSN1, ITSN2, IVD, IVL, IVNS1ABP, IWS1, IYD, IZUMO1, IZUMO3, InSet4-G, JADE1, JAGN1, JAK1, JAK2, JAK3, JAKMIP1, JAKMIP2, JAKMIP3, JARID2, JAZF1, JDP2, JKAMP, JMJD1C, JMJD4, JMJD6, JMJD7, JMJD8, JMY
- JOSD1, JOSD2, JPH1, JPH2, JPH3, JPH4, JPT1, JPT2, JRK, JRKL, JSRP1, JTB, JUN, JUNB, JUND, JUP, KALRN, KANK1, KANK2, KANK4, KANSL1, KANSL2, KANSL3, KARS1, KASH5, KAT14, KAT2A, KAT2B, KAT5, KAT6A, KAT6B, KAT7, KAT8, KATNA1, KATNAL1, KATNAL2, KATNB1, KATNBL1, KATNIP, KAZN, KBTBD13, KBTBD6, KBTBD7, KBTBD8, KCMF1, KCNA1, KCNA2, KCNA3, KCNAB1, KCNAB2
- KCNAB3, KCNB1, KCNB2, KCNC2, KCNC3, KCND2, KCNE3, KCNG3, KCNH1, KCNIP1, KCNIP3, KCNIP4, KCNJ18, KCNJ4, KCNK1, KCNK12, KCNK16, KCNK2, KCNK6, KCNK9, KCNN1, KCNN2, KCNN3, KCNQ1, KCNRG, KCTD1, KCTD10, KCTD13, KCTD15, KCTD17, KCTD19, KCTD20, KCTD5, KCTD6, KCTD7, KDELR1, KDELR2, KDELR3, KDF1, KDM1A, KDM1B, KDM2A, KDM2B, KDM3A, KDM3B, KDM4A, KDM4B, KDM4C, KDM4D, KDM4E
- KDM4F, KDM5A, KDM5B, KDM5C, KDM5D, KDM6A, KDM6B, KDM7A, KDM8, KDR, KDSR, KEAP1, KGD4, KHDC3L, KHDC4, KHDRBS1, KHDRBS2, KHDRBS3, KHSRP, KIAA0319, KIAA0319L, KIAA0513, KIAA0586, KIAA0753, KIAA1191, KIAA1210, KIAA1217, KICS2, KIDINS220, KIF11, KIF12, KIF13A, KIF13B, KIF14, KIF15, KIF16B, KIF17, KIF18A, KIF18B, KIF19, KIF1A, KIF1B, KIF1C, KIF20A, KIF20B, KIF21A, KIF21B, KIF22, KIF23, KIF24
- KIF25, KIF26A, KIF26B, KIF27, KIF28P, KIF2A, KIF2B, KIF2C, KIF3A, KIF3B, KIF3C, KIF4A, KIF4B, KIF5A, KIF5B, KIF5C, KIF6, KIF7, KIF9, KIFBP, KIFC1, KIFC2, KIFC3, KIN, KIR2DL4, KIT, KITLG, KIZ, KLC1, KLC2, KLC3, KLC4, KLF1, KLF10, KLF11, KLF12, KLF13, KLF14, KLF15, KLF16, KLF17, KLF18, KLF2, KLF3, KLF4, KLF5, KLF6, KLF7, KLF8, KLF9
- KLHDC1, KLHDC10, KLHDC2, KLHDC3, KLHDC8B, KLHL1, KLHL10, KLHL12, KLHL14, KLHL15, KLHL2, KLHL20, KLHL21, KLHL22, KLHL24, KLHL3, KLHL4, KLHL40, KLHL41, KLHL42, KLHL5, KLHL7, KLK11, KLK6, KLK8, KLKP1, KLLN, KMO, KMT2A, KMT2B, KMT2C, KMT2D, KMT2E, KMT5A, KMT5B, KMT5C, KNDC1, KNL1, KNOP1, KNSTRN, KNTC1, KPNA1, KPNA2, KPNA3, KPNA4, KPNA5, KPNA7, KPNB1, KPRP, KPTN
- KRAS, KRIT1, KRR1, KRT1, KRT10, KRT14, KRT17, KRT18, KRT2, KRT20, KRT25, KRT27, KRT28, KRT5, KRT7, KRT71, KRT8, KRTCAP2, KSR1, KSR2, KTN1, KXD1, KY, KYAT1, KYNU, L1RE1, L2HGDH, L3MBTL1, L3MBTL2, L3MBTL3, L3MBTL4, LACC1, LACTB, LACTB2, LAGE3, LAMP1, LAMP2, LAMP3, LAMP5, LAMTOR1, LAMTOR2, LAMTOR3, LAMTOR4, LAMTOR5, LANCL1, LANCL2, LAP3, LAPTM4A, LAPTM4B, LAPTM5
- LARGE1, LARGE2, LARP1, LARP4, LARP4B, LARP6, LARP7, LARS1, LARS2, LAS1L, LASP1, LATS1, LATS2, LBH, LBP, LBR, LBX1, LBX2, LCA5, LCK, LCLAT1, LCN2, LCOR, LCORL, LCP1, LCP2, LCTL, LDAF1, LDAH, LDB1, LDB2, LDB3, LDHA, LDHAL6A, LDHB, LDHC, LDHD, LDLR, LDLRAD4, LDLRAP1, LDOC1, LECT2, LEF1, LEMD2, LEMD3, LEO1, LEPROT, LETM1, LETM2, LETMD1
- LEUTX, LFNG, LGALS1, LGALS12, LGALS13, LGALS14, LGALS3, LGALS7B, LGALS8, LGALS9, LGI1, LGI3, LGMN, LGR5, LHPP, LHX1, LHX2, LHX3, LHX4, LHX5, LHX6, LHX8, LHX9, LIAS, LIAT1, LIG1, LIG3, LIG4, LIMA1, LIMCH1, LIMD1, LIMD2, LIMK1, LIMK2, LIMS2, LIMS3, LIN28A, LIN28B, LIN54, LIN9, LINC-PINT, LINC02914, LIPA, LIPE, LIPT1, LIPT2, LITAF, LLGL1, LLGL2, LLPH
- LMAN1, LMAN1L, LMAN2, LMAN2L, LMBR1L, LMBRD1, LMCD1, LMF1, LMF2, LMLN, LMNA, LMNB1, LMNB2, LMO1, LMO2, LMOD1, LMOD2, LMOD3, LMTK3, LMX1A, LMX1B, LNPK, LNX1, LONP1, LONP2, LORICRIN, LOXL2, LOXL3, LPAR1, LPCAT1, LPCAT2, LPCAT3, LPCAT4, LPGAT1, LPIN1, LPIN2, LPIN3, LPO, LPP, LPXN, LRAT, LRATD1, LRBA, LRCH1, LRCH3, LRGUK, LRIF1, LRIG2, LRIG3, LRIT1
- LRIT3, LRP1, LRP2, LRP2BP, LRP5, LRP6, LRPAP1, LRPPRC, LRR1, LRRC1, LRRC10, LRRC14, LRRC18, LRRC23, LRRC25, LRRC26, LRRC34, LRRC39, LRRC45, LRRC49, LRRC51, LRRC59, LRRC7, LRRC8A, LRRC8B, LRRC8C, LRRC8D, LRRC8E, LRRCC1, LRRFIP1, LRRK1, LRRK2, LRSAM1, LRWD1, LSG1, LSM1, LSM10, LSM11, LSM12, LSM14A, LSM14B, LSM2, LSM3, LSM4, LSM5, LSM6, LSM7, LSM8, LSS, LST1
- LTA4H, LTC4S, LTF, LTN1, LTO1, LTV1, LUC7L2, LUC7L3, LURAP1, LUZP1, LUZP4, LXN, LY6K, LYAR, LYL1, LYN, LYNX1, LYPD6, LYPLA1, LYPLA2, LYPLAL1, LYRM1, LYRM2, LYRM4, LYRM7, LYSET, LYSMD3, LYST, LYZL4, LZTFL1, LZTR1, LZTS1, LZTS2, LZTS3, M1AP, M6PR, MAB21L1, MAB21L2, MACC1, MACF1, MACIR, MACO1, MACROD1, MACROD2, MACROH2A1, MACROH2A2, MAD1L1, MAD2L1, MAD2L1BP, MAD2L2
- MADD, MAEA, MAEL, MAF, MAF1, MAFA, MAFB, MAFF, MAFG, MAFIP, MAFK, MAGEA1, MAGEA10, MAGEA11, MAGEA2B, MAGEB18, MAGEB4, MAGEC1, MAGEC2, MAGED1, MAGEE1, MAGEL2, MAGI2, MAGI3, MAGOH, MAGOHB, MAGT1, MAIP1, MAJIN, MAK, MAK16, MAL2, MALRD1, MALSU1, MALT1, MAML1, MAML2, MAML3, MAMLD1, MAMSTR, MAN1A1, MAN1A2, MAN1B1, MAN1C1, MAN2A1, MAN2A2, MAN2B1, MAN2C1, MANBA, MANEA
- MANEAL, MANF, MAOA, MAOB, MAP10, MAP1A, MAP1B, MAP1LC3A, MAP1LC3B, MAP1LC3B2, MAP1LC3C, MAP1S, MAP2, MAP2K1, MAP2K2, MAP2K4, MAP2K6, MAP2K7, MAP3K11, MAP3K12, MAP3K13, MAP3K14, MAP3K2, MAP3K20, MAP3K4, MAP3K5, MAP3K7, MAP3K8, MAP4, MAP4K2, MAP4K4, MAP4K5, MAP6, MAP6D1, MAP7, MAP7D1, MAP7D2, MAP7D3, MAP9, MAPK1, MAPK10, MAPK11, MAPK12, MAPK14, MAPK15, MAPK3, MAPK4, MAPK6, MAPK7, MAPK8
- MAPK8IP1, MAPK8IP2, MAPK8IP3, MAPK9, MAPKAP1, MAPKAPK2, MAPKAPK3, MAPKAPK5, MAPKBP1, MAPRE1, MAPRE2, MAPRE3, MAPT, MARCHF1, MARCHF11, MARCHF2, MARCHF3, MARCHF4, MARCHF5, MARCHF6, MARCHF6-DT, MARCHF7, MARCHF8, MARCHF9, MARCKS, MARCKSL1, MARF1, MARK1, MARK2, MARK3, MARK4, MARS1, MARS2, MARVELD1, MAST1, MAST2, MAST3, MAST4, MASTL, MATCAP1, MATK, MATR3, MAU2, MAVS, MAX, MAZ, MB, MBD1, MBD2, MBD3
- MBD3L1, MBD3L2, MBD4, MBD5, MBD6, MBIP, MBLAC1, MBLAC2, MBNL1, MBNL2, MBNL3, MBOAT1, MBOAT2, MBOAT4, MBOAT7, MBTD1, MBTPS1, MBTPS2, MCAT, MCC, MCCC1, MCCC2, MCCD1, MCEE, MCF2, MCF2L, MCFD2, MCIDAS, MCL1, MCM10, MCM2, MCM3, MCM3AP, MCM4, MCM5, MCM6, MCM7, MCM8, MCM9, MCMBP, MCOLN1, MCOLN2, MCOLN3, MCPH1, MCRIP1, MCRIP2, MCRS1, MCTP1, MCTS1, MCTS2
- MCU, MCUB, MCUR1, MDC1, MDFI, MDFIC, MDH1, MDH2, MDM1, MDM2, MDM4, MDN1, ME1, ME2, ME3, MEAF6, MEAK7, MECOM, MECP2, MECR, MED1, MED10, MED11, MED12, MED12L, MED13, MED13L, MED14, MED15, MED16, MED17, MED18, MED19, MED20, MED21, MED22, MED23, MED24, MED25, MED26, MED27, MED28, MED29, MED30, MED31, MED4, MED6, MED7, MED8, MED9
- MEDAG, MEF2A, MEF2B, MEF2C, MEF2D, MEFV, MEI4, MEIKIN, MEIOB, MEIOC, MEIOSIN, MEIS1, MEIS2, MEIS3, MEIS3P1, MEIS3P2, MEN1, MEOX1, MEOX2, MEPCE, MESD, MESP1, MESP2, MEST, METAP1, METAP1D, METAP2, METTL1, METTL13, METTL14, METTL15, METTL16, METTL17, METTL18, METTL21A, METTL21C, METTL22, METTL23, METTL2A, METTL2B, METTL3, METTL4, METTL5, METTL6, METTL8, METTL9, MEX3A, MEX3B, MEX3C, MEX3D
- MFAP1, MFAP3L, MFF, MFGE8, MFHAS1, MFI, MFN1, MFN2, MFNG, MFSD1, MFSD10, MFSD12, MFSD2A, MFSD8, MGA, MGARP, MGAT1, MGAT2, MGAT3, MGAT4B, MGAT4C, MGAT4D, MGAT5, MGAT5B, MGLL, MGME1, MGMT, MGRN1, MGST1, MGST2, MGST3, MIA2, MIA3, MIB1, MIB2, MICA, MICAL1, MICAL2, MICAL3, MICALL1, MICALL2, MICOS10, MICOS13, MICU1, MICU2, MICU3, MID1, MID1IP1, MID2, MIDEAS
- MIDN, MIEF1, MIEF2, MIEN1, MIER1, MIER2, MIER3, MIF, MIF4GD, MIGA1, MIGA2, MINAR2, MINDY3, MINK1, MINPP1, MIOS, MIOX, MIPEP, MIR155HG, MIR9-1HG, MIS12, MIS18A, MIS18BP1, MISFA, MISP, MITD1, MITF, MIXL1, MKI67, MKKS, MKLN1, MKNK1, MKNK2, MKRN2, MKRN3, MKS1, MKX, MLANA, MLC1, MLDHR, MLEC, MLF1, MLF2, MLH1, MLH3, MLIP, MLKL, MLLT1, MLLT10, MLLT11
- MLLT3, MLLT6, MLPH, MLST8, MLX, MLXIP, MLXIPL, MLYCD, MMAA, MMAB, MMACHC, MMADHC, MMD, MMD2, MMGT1, MMP14, MMP2, MMP23B, MMP24, MMP27, MMP3, MMP8, MMS19, MMS22L, MMUT, MN1, MNAT1, MND1, MNDA, MNS1, MNT, MNX1, MOAP1, MOB1B, MOB2, MOB4, MOBP, MOCS2, MOCS3, MOGAT1, MOGAT2, MOGAT3, MOGS, MOK, MON2, MORC1, MORC2, MORC3, MORC4, MORF4L1
- MORF4L2, MORN2, MORN3, MORN4, MOS, MOSPD1, MOSPD2, MOV10, MOV10L1, MOXD1, MPC1, MPC1L, MPC2, MPEG1, MPG, MPHOSPH10, MPHOSPH6, MPHOSPH8, MPHOSPH9, MPI, MPIG6B, MPL, MPLKIP, MPO, MPP2, MPP4, MPP7, MPPE1, MPRIP, MPST, MPV17, MPV17L, MPV17L2, MR1, MRAP, MRAP2, MRC1, MRE11, MREG, MRFAP1, MRGBP, MRI1, MRLN, MRM1, MRM2, MRM3, MRNIP, MRO, MROH1, MROH2B
- MRPL1, MRPL10, MRPL11, MRPL12, MRPL13, MRPL14, MRPL15, MRPL16, MRPL17, MRPL18, MRPL19, MRPL2, MRPL20, MRPL21, MRPL22, MRPL23, MRPL24, MRPL27, MRPL28, MRPL3, MRPL30, MRPL32, MRPL33, MRPL34, MRPL35, MRPL36, MRPL37, MRPL38, MRPL39, MRPL4, MRPL40, MRPL41, MRPL42, MRPL43, MRPL44, MRPL45, MRPL46, MRPL47, MRPL48, MRPL49, MRPL50, MRPL51, MRPL52, MRPL53, MRPL54, MRPL55, MRPL57, MRPL58, MRPL9, MRPS10
- MRPS11, MRPS12, MRPS14, MRPS15, MRPS16, MRPS17, MRPS18A, MRPS18B, MRPS18C, MRPS2, MRPS21, MRPS22, MRPS23, MRPS24, MRPS25, MRPS26, MRPS27, MRPS28, MRPS30, MRPS31, MRPS33, MRPS34, MRPS35, MRPS5, MRPS6, MRPS7, MRPS9, MRRF, MRS2, MRTFA, MRTFB, MRTO4, MS4A3, MSC, MSGN1, MSH2, MSH4, MSH6, MSI1, MSI2, MSL1, MSL2, MSL3, MSL3B, MSLN, MSMO1, MSN, MSRA, MSRB1, MSRB2
- MSRB3, MSTO1, MSX1, MSX2, MT-ATP6, MT-ATP8, MT-CO1, MT-CO2, MT-CO3, MT-CYB, MT-ND1, MT-ND2, MT-ND3, MT-ND4, MT-ND4L, MT-ND5, MT-ND6, MT-RNR1, MT-RNR2, MTA1, MTA2, MTA3, MTAP, MTARC1, MTARC2, MTCH1, MTCH2, MTCL1, MTCL2, MTDH, MTERF1, MTERF2, MTERF3, MTERF4, MTF1, MTF2, MTFMT, MTFP1, MTFR1, MTFR1L, MTFR2, MTG1, MTG2, MTHFD1, MTHFD1L, MTHFD2, MTHFD2L, MTHFS, MTIF2, MTIF3
- MTLN, MTM1, MTMR1, MTMR12, MTMR14, MTMR2, MTMR3, MTMR4, MTMR6, MTMR7, MTMR8, MTMR9, MTNAP1, MTO1, MTOR, MTPAP, MTPN, MTR, MTRES1, MTREX, MTRF1, MTRF1L, MTRFR, MTRNR2L1, MTRNR2L10, MTRNR2L11, MTRNR2L12, MTRNR2L13, MTRNR2L2, MTRNR2L3, MTRNR2L4, MTRNR2L5, MTRNR2L6, MTRNR2L7, MTRNR2L8, MTRNR2L9, MTRR, MTSS1, MTSS2, MTTP, MTURN, MTUS1, MTUS2, MTX1, MTX2, MTX3, MUCL3, MUL1, MUS81, MUSTN1
- MUTYH, MVB12A, MVB12B, MVD, MVK, MVP, MX1, MX2, MXD1, MXD3, MXD4, MXI1, MXRA8, MYB, MYBBP1A, MYBL1, MYBL2, MYBPHL, MYC, MYCBP, MYCBP2, MYCBPAP, MYCL, MYCLP1, MYCN, MYCNOS, MYCT1, MYD88, MYDGF, MYEF2, MYF5, MYF6, MYG1, MYH1, MYH11, MYH13, MYH15, MYH2, MYH3, MYH4, MYH6, MYH7, MYH8, MYH9, MYL2, MYL9, MYLIP, MYLK, MYLK2, MYLK3
- MYMK, MYNN, MYO10, MYO15A, MYO15B, MYO16, MYO18A, MYO18B, MYO19, MYO1C, MYO1D, MYO1E, MYO3A, MYO3B, MYO5B, MYO6, MYO7A, MYO7B, MYO9A, MYO9B, MYOC, MYOCD, MYOD1, MYOF, MYOG, MYOM1, MYOM2, MYOM3, MYORG, MYOT, MYOZ1, MYOZ2, MYOZ3, MYPN, MYPOP, MYRF, MYRIP, MYSM1, MYT1, MYT1L, MYZAP, MZB1, MZF1, MZT1, MZT2A, MZT2B, Mgu, N4BP1, N4BP2, N4BP3

Category: intracellular (part 2 of 4)